hydrocortisone-17-butyrate
Homo sapiens, Comparative Toxicogenomics Database, MeSH C007975

Effects on cell and tissue processes:
- hydrocortisone-17-butyrate results in decreased apoptotic process, in Epidermis (PMID 11692113)
- hydrocortisone-17-butyrate results in decreased cell population proliferation, in Skin, Epithelial Cells, Cells, Cultured (PMID 7271315)
